Reaction: 1-9,12-octadecadienoyl-2-9-octadecenoyl-sn-glycerol-3-phosphate (MNXM1093565) + ethanolamine (MNXM218) = Phosphatidylethanolamine(18:2(9Z,12Z)/18:1(9Z)) (MNXM1093892) + H2O (WATER)
Not balanced or not checked.
Compounds:
- 1-9,12-octadecadienoyl-2-9-octadecenoyl-sn-glycerol-3-phosphate (MNXM1093565; biggM:pa182n61819Z)
- ethanolamine (MNXM218; chebi:57603), C2H8NO, charge 1, SMILES [NH3+]CCO
- Phosphatidylethanolamine(18:2(9Z,12Z)/18:1(9Z)) (MNXM1093892; biggM:pe182n61819Z)
- H2O (WATER; mnx:WATER), H2O, charge 0, SMILES [H]O[H]

The same reaction in each source database:
- BiGG: Ethanolamine + H+ + 1-9,12-octadecadienoyl-2-9-octadecenoyl-sn-glycerol-3-phosphate = H2O H2O + Phosphatidylethanolamine(18:2(9Z,12Z)/18:1(9Z))

Names: Phospholipase D (18:2(9Z,12Z)/18:1(9Z)) (phosphatidylethanolamine)

Source identifiers: BiGG PLDPE_LNA_OLE_c
MetaNetX MNXR162221
